MNXR129589: aryl-alcohol oxidase

Reaction: 3-Chloro-anisaldehyde + H2O2 = 3-chloroanisylalcohol + O2
Mass and charge balanced.
Compounds:
- 3-Chloro-anisaldehyde (MNXM166141; chebi:200810), C8H7ClO2, charge 0, SMILES COC1=C(Cl)C=C(C=O)C=C1
- H2O2 (MNXM732620; chebi:16240), H2O2, charge 0, SMILES [H]OO[H]
- 3-chloroanisylalcohol (MNXM166142; chebi:221125), C8H9ClO2, charge 0, SMILES COC1=C(Cl)C=C(CO)C=C1
- O2 (MNXM735438; chebi:15379), O2, charge 0, SMILES O=O
EC numbers: 1.1.3.7 (aryl-alcohol oxidase)

The same reaction in each source database:
- SABIO-RK 10289: O2 + 3-Chloro-4-methoxybenzyl alcohol = H2O2 + 3-Chloro-4-methoxybenzaldehyde
